# Simplexvirus DNA primase
KEGG ortholog K25235
Symbol: UL52
EC: 2.7.7.-

[Pathways]
  Viral replication (map03240)

[Functional classification]
  KEGG Orthology (KO) > Brite Hierarchies > Viral protein families > Viral proteins
  Viral proteins > dsDNA viruses > Human herpes simplex virus 1/2

[Cross-references]
  GO: 0003896

[References]
  McGeoch DJ et al. Structures of herpes simplex virus type 1 genes required for replication of virus DNA. J Virol 62:444-53 (1988) PMID:2826807
